# R-spondin 3
KEGG ortholog K23098
Symbol: RSPO3

Pathways:
- Wnt signaling pathway (map04310)

Genes in model organisms:
- Homo sapiens (human): RSPO3
- Mus musculus (house mouse): Rspo3
- Rattus norvegicus (rat): Rspo3
- Danio rerio (zebrafish): rspo3

References:
- Chen JZ et al. Cloning and identification of a cDNA that encodes a novel human protein with thrombospondin type I repeat domain, hPWTSR. Mol Biol Rep 29:287-92 (2002) PMID:12463421
